Data on one enzyme class from the literature (BRENDA)
Reaction: acetylenedicarboxylate + H2O = pyruvate + CO2

Natural substrates and products:
- acetylene dicarboxylate => pyruvate + CO2; Pseudomonas sp. [Yamada 1958]

Cofactors:
- no requirement; Pseudomonas sp. [Yamada 1958]

Inhibitors (-):
- Al(NO3)3; Pseudomonas sp. [Yamada 1958]
- BaCl2; Pseudomonas sp. [Yamada 1958]
- CN-; Pseudomonas sp. [Yamada 1958]
- CoCl2; Pseudomonas sp. [Yamada 1958]
- EDTA; Pseudomonas sp. [Yamada 1958]
- Fe(NO3)3; Pseudomonas sp. [Yamada 1958]
- HgCl2; Pseudomonas sp. [Yamada 1958]
- NiCl2; Pseudomonas sp. [Yamada 1958]
- p-chloromercuribenzoate; Pseudomonas sp. [Yamada 1958]
- ZnSO4; Pseudomonas sp. [Yamada 1958]

KM:
- 0.07 mM for acetylene dicarboxylate (23°C, pH 7.3); Pseudomonas sp. [Yamada 1958]

Specific activity:
- 463 µmol/min/mg; Pseudomonas sp. [Yamada 1958]

Source tissue:
- cell culture; Pseudomonas sp. [Yamada 1958]

pH optimum:
- 7.3-7.8; Pseudomonas sp. [Yamada 1958]

pH range:
- 6.5-8.5; Pseudomonas sp. [Yamada 1958]

Temperature optimum:
- 23 °C (enzyme assay at); Pseudomonas sp. [Yamada 1958]

Temperature range:
- 20 °C; Pseudomonas sp. [Yamada 1958]

pH stability:
- 7.5 (highest stability at 3°C for 17 h); Pseudomonas sp. [Yamada 1958]

Stability:
- loss of stabililty by freezing and thawing; Pseudomonas sp. [Yamada 1958]

Storage:
- -20°C, 0.005 mM 2-mercaptoethanol, 10 days, less than 10% loss of activity; Pseudomonas sp. [Yamada 1958]

Enzyme: EC 4.1.1.78: acetylenedicarboxylate decarboxylase.
Class: Lyases > Carbon-carbon lyases > Carboxy-lyases
Synonyms: acetylenedicarboxylate hydrase, EC 4.2.1.72, hydratase, acetylenedicarboxylate
KEGG pathways: Pyruvate metabolism
Protein:
- no activity in Clostridium cylindrosporum, no activity in Clostridium kluyveri, no activity in Escherichia coli, no activity in Pseudomonas fluorescens, no activity in Rattus norvegicus, Pseudomonas sp. [Yamada 1958]

References:
[Yamada 1958] Yamada, E.W; Jakoby, W.B. Enzymatic utilization of acetylenic compounds. I. An enzyme converting acetylenedicarboxylic acid to pyruvate (1958), J. Biol. Chem., 233, 706-711.